MNXR184509: reaction in the MetaNetX namespace

Reaction: 4-mercapto-4-methylpentan-2-one + 2-aminoprop-2-enoate = S-(4-oxo-2-methylpentan-2-yl)-L-cysteine
Mass and charge balanced.
Compounds:
- 4-mercapto-4-methylpentan-2-one (MNXM117953; chebi:77856), C6H12OS, charge 0, SMILES CC(=O)CC(C)(C)S
- 2-aminoprop-2-enoate (MNXM734499; chebi:76565), C3H5NO2, charge 0, SMILES C=C([NH3+])C(=O)[O-]
- S-(4-oxo-2-methylpentan-2-yl)-L-cysteine (MNXM818950; metacycM:CPD-21122), C9H17NO3S, charge 0, SMILES CC(=O)CC(C)(C)SC[C@H]([NH3+])C(=O)[O-]

The same reaction in each source database:
- MetaCyc RXN-19557: S-(4-oxo-2-methylpentan-2-yl)-L-cysteine => 2-aminoprop-2-enoate + 4-methyl-4-sulfanylpentan-2-one
- ModelSEED rxn42258: 4-methyl-4-sulfanylpentan-2-one-[Cys] conjugate = Dehydroalanine + 4-MMP
